4beta-Hydroxymethyl-4alpha-methyl-5alpha-cholest-7-en-3beta-ol (cpd02924) in ModelSEED biochemistry

formula C29H50O2, charge 0, mass 430.0; SMILES CC(C)CCC[C@@H](C)[C@H]1CC[C@H]2C3=CC[C@H]4[C@](C)(CO)[C@@H](O)CC[C@]4(C)[C@H]3CC[C@]12C; InChIKey DWEXIFLNCXYYAA-AQTSNUJDSA-N

Synonyms: (3beta,4alpha,5alpha)-4-(hydroxymethyl)-4-methylcholest-7-en-3-ol; 4alpha-hydroxymethyl-4beta-methyl-5alpha-cholest-7-en-3beta-ol; beta-hydroxymethyl-4alpha-methyl-5alpha-cholest-7-en-3beta-ol

KEGG C04814; MetaCyc CPD-5847; ChEBI 146140

Formed in:
- NADH + O2 + H+ + 4,4-Dimethyl-5alpha-cholest-7-en-3beta-ol => H2O + NAD + 4beta-Hydroxymethyl-4alpha-methyl-5alpha-cholest-7-en-3beta-ol (rxn03104, EC 1.14.13.72)
- NADPH + O2 + H+ + 4,4-Dimethyl-5alpha-cholest-7-en-3beta-ol => H2O + NADP + 4beta-Hydroxymethyl-4alpha-methyl-5alpha-cholest-7-en-3beta-ol (rxn04001, EC 1.14.13.72)
- O2 + H+ + 4,4-Dimethyl-5alpha-cholest-7-en-3beta-ol + NADH-P-OR-NOP <=> H2O + 4beta-Hydroxymethyl-4alpha-methyl-5alpha-cholest-7-en-3beta-ol + NAD-P-OR-NOP (rxn17094, EC 1.14.13.72)
- O2 + 2 H+ + 4,4-Dimethyl-5alpha-cholest-7-en-3beta-ol + 2 FERROCYTOCHROME-B5 <=> H2O + 4beta-Hydroxymethyl-4alpha-methyl-5alpha-cholest-7-en-3beta-ol + 2 FERRICYTOCHROME-B5 (rxn43255)
- O2 + 2 H+ + 4,4-Dimethyl-5alpha-cholest-7-en-3beta-ol + 2 Fe(II)-[cytochrome b5] <=> H2O + 4beta-Hydroxymethyl-4alpha-methyl-5alpha-cholest-7-en-3beta-ol + 2 Fe(III)-[cytochrome b5] (rxn53848)
Consumed in:
- NADH + O2 + H+ + 4beta-Hydroxymethyl-4alpha-methyl-5alpha-cholest-7-en-3beta-ol => 2 H2O + NAD + 3beta-Hydroxy-4beta-methyl-5alpha-cholest-7-ene-4alpha-carbaldehyde (rxn03998, EC 1.14.13.72)
- NADPH + O2 + H+ + 4beta-Hydroxymethyl-4alpha-methyl-5alpha-cholest-7-en-3beta-ol => 2 H2O + NADP + 3beta-Hydroxy-4beta-methyl-5alpha-cholest-7-ene-4alpha-carbaldehyde (rxn04002, EC 1.14.13.72)
- O2 + H+ + 4beta-Hydroxymethyl-4alpha-methyl-5alpha-cholest-7-en-3beta-ol + NADH-P-OR-NOP <=> 2 H2O + 3beta-Hydroxy-4beta-methyl-5alpha-cholest-7-ene-4alpha-carbaldehyde + NAD-P-OR-NOP (rxn24146, EC 1.14.13.72)
- O2 + 2 H+ + 4beta-Hydroxymethyl-4alpha-methyl-5alpha-cholest-7-en-3beta-ol + 2 FERROCYTOCHROME-B5 <=> 2 H2O + 3beta-Hydroxy-4beta-methyl-5alpha-cholest-7-ene-4alpha-carbaldehyde + 2 FERRICYTOCHROME-B5 (rxn45775)
- O2 + 2 H+ + 4beta-Hydroxymethyl-4alpha-methyl-5alpha-cholest-7-en-3beta-ol + 2 Fe(II)-[cytochrome b5] <=> 2 H2O + 3beta-Hydroxy-4beta-methyl-5alpha-cholest-7-ene-4alpha-carbaldehyde + 2 Fe(III)-[cytochrome b5] (rxn53849)